Reaction: L-gluconic acid (MNXM114524) = L-glucono-1,5-lactone (MNXM56484) + H2O (WATER)
Mass and charge balanced.
Compounds:
- L-gluconic acid (MNXM114524; chebi:86359), C6H12O7, charge 0, SMILES O=C(O)[C@@H](O)[C@H](O)[C@@H](O)[C@@H](O)CO
- L-glucono-1,5-lactone (MNXM56484; metacycM:CPD-14804), C6H10O6, charge 0, SMILES O=C1O[C@@H](CO)[C@H](O)[C@@H](O)[C@@H]1O
- H2O (WATER; mnx:WATER), H2O, charge 0, SMILES [H]O[H]

The same reaction in each source database:
- MetaCyc: L-glucono-1,5-lactone + H2O => L-gluconate + H+
- ModelSEED: H2O + L-glucono-1,5-lactone = H+ + L-gluconate

Names: L-gluconolactonase

Source identifiers: MetaCyc RXN-13772, ModelSEED rxn46816
MetaNetX MNXR118291
